The NO-mediated actions on insulin signaling pathway
NO-Rich Diet for Lifestyle-Related Diseases. Jun Kobayashi, et al. Nutrients. 2015 Jun;7(6):4911-4937. PMC4488823, F4

The NO-mediated actions on insulin signaling pathway. The boxes with arrows indicate the sites of NO-mediated actions against insulin resistance. Dotted lines represent inhibition, and solid lines represent stimulation. (1) NO suppresses TLR4-mediated inflammation and ROS production; (2) NO enhances the effects of insulin through the S-nitrosylation-mediated inhibition of phosphatase activity of PTPB1; (3) NO-dependent nitrosylation of GLUT4 facilitates glucose uptake; (4) NO inhibits mitochondrial ROS production through S-nitrosylation of the mitochondrial respiratory chain complex. IRS-1: insulin receptor substrate-1, ROS: reactive oxygen species, NO: nitric oxide, eNOS: endothelial NO synthase, GLUT4: glucose transporter 4, PI3 kinase: phosphatidylinositol 3-kinase, PTPB1: protein-tyrosine phosphatase B1, TLR4: toll like receptor 4.

Automatic matches of the figure's words to Homo sapiens gene names (unchecked): PTPN1, IRS1, PI3, AKT1, AKT2, AKT3, SLC2A4, NOS3, ENO4
